TRIM45: innate immunity interactions
Curated in InnateDB. Organism: Homo sapiens.

EGR1 interacts with TRIM45 (physical association; TRIM45 dna). chromatin immunoprecipitation assay, prostate cancer cell line, PMID 19032775